Text mining of the figure suggests these Homo sapiens genes: ACE2, TLR3, TBK1, STRAP, IRF3

Caption: The schematic hypothesis of the proposed mechanisms of TLR3 derived from SARS-CoV-2 leading to hypertension. SARS Cov-2 cellular entry and subsequent replication may trigger the immune system. dsRNA derived from SARS-CoV-2 nucleic acids trigs TLR3 leading to IRAK-dependent and –independent TLR3-mediated pathway, including PKR activation. Further, an inflammatory cascade is formed in response to this signaling which results in vascular damage, augmented blood pressure and hypertension. In this way, Sars-CoV-2 dsRNA may contribute to hypertension through the above pathway (dsRN/TLR3/PKR/vascular inflammation/increased blood pressure). Key references: [, , ].
Paper: COVID-19 and hypertension: Is there a role for dsRNA and activation of Toll-like receptor 3?. Vanessa Dela Justina, et al. Vascul Pharmacol. 2021 Apr 22 :106861. PMC8061373, F1
Pathway figure: Schematic hypothesis of the proposed mechanisms of TLR3 derived from SARS-CoV-2 leading to hypertension
